Type: protein
Organism: Homo sapiens

Curated causal relations that act on it:
- CUL1 (Cullin-1) up-regulates the activity of [this protein] by binding.
  Evidence (PMID 10851089; Homo sapiens): SAG was found to be the second family member of Rbx (RING box protein) or ROC (Regulator of cullins) or Hrt that is a component of SCF E3 ubiquitin ligase. Indeed, like ROC1/Rbx1/Hrt1, SAG binds to Cul1 and SAG-Cul1 complex has ubiquitin ligase activity to promote poly-ubiquitination of E2/Cdc34.
- CSNK2A1 (Casein kinase II subunit alpha) up-regulates [this protein] by phosphorylation at Thr10 (DVEDGEEtCALASHS).
  Evidence (PMID 12748192; Homo sapiens, HeLa cell): Ckbbp1 is phosphorylated in vivo and threonine to alanine mutation at residue 10 abrogates the phosphorylation of ckbbp1 observed in vivo, indicating that ckii is a major kinase that is responsible for in vivo phosphorylation of ckbbp1. As compared with the wild-type ckbbp1 or ckbbp1t10e (in which threonine 10 is replaced by glutamate), overexpression of nonphosphorylatable ckbbp1 (ckbbp1t10a) results in accumulation of ikappabalpha and p27kip1.
- CSNK2B (Casein kinase II subunit beta) up-regulates the activity of [this protein] by phosphorylation at Thr10 (DVEDGEEtCALASHS).
  Evidence (PMID 12748192; Homo sapiens, HeLa cell): In the present study, we show the evidence that CKBBP1 is phosphorylated on threonine residue at position 10 by CKII in vitro and in vivo. Most importantly, disruption of this phosphorylation in CKBBP1 results in accumulation of IκBα and p27Kip1 in HeLa cells and inhibits cell proliferation that appears to be linked to defects in G1/S transition.
- Ub:E2 (complex: E2 conjugating enzyme, Ubiquitin) up-regulates the activity of [this protein] by ubiquitination.
  Evidence (PMID 34199813; Homo sapiens): The ubiquitination process is mediated sequentially by three classes of enzymes consisting of a Ub-activating enzyme E1, a Ub-conjugating enzyme E2, and a Ub ligase E3. Ub is first activated by E1 in an adenosine 5′-triphosphate (ATP)-dependent manner t

Regulated entity: RNF7
Identifier: Q9UBF6
Protein name: RING-box protein 2